Class: enzyme

Ligands:
compound 9 [PMID: 32140747] (inhibitor, binding; pKd 5.6; human; PMID 32140747)
compound 9 [PMID: 32140747] (inhibitor, inhibition; pIC50 5.1; human; PMID 32140747)

Target: NAD(P) dependent 3-beta-hydroxysteroid dehydrogenase NSDHL
Family: Cholesterol biosynthesis pathway
Genes: human NSDHL; mouse Nsdhl; rat Nsdhl